Automatic matches of the figure's words to Homo sapiens gene names (unchecked): MAVS, IRF3, NLRC5

Caption: Mechanisms of NLRC5 in metabolic disorders. NLRC5 is a key regulator of MHC class I gene expression and antigen presentation. It also modulates inflammatory signaling pathways, including suppression of NF-κB and negative regulation of type I interferon responses. In metabolic disease contexts, NLRC5 is associated with lipid-metabolic regulation, obesity, diabetes-related antigen presentation, and diabetic nephropathy. NLRC5 cooperates with PPARγ to regulate lipid-metabolic gene expression and influences renal inflammation and fibrosis through TGF-β/Smad signaling
Paper: NLR inflammasome pathways: key targets for pathogenesis and therapy of metabolic diseases. Jun Zhou, et al. Front Immunol. 2026 May 29;17(NA). PMC13257947, F6
Pathway figure: NLRC5 in metabolic disorders
